Curated chemical-gene interactions, Comparative Toxicogenomics Database
Organism: Cricetulus griseus

Effects on cell and tissue processes:
- [Camptothecin affects regulation of phospholipid metabolic process] which results in increased abundance of the compound, in CHO Cells (PMID 9727944)
- [Farnesol affects regulation of phospholipid metabolic process] which results in increased abundance of the compound, in CHO Cells (PMID 9727944)
- [geranylgeraniol affects regulation of phospholipid metabolic process] which results in increased abundance of the compound, in CHO Cells (PMID 9727944)

Compound: Cytidine Diphosphate Choline (MeSH D003566)
